Reaction: NAD+ + Glucose 6-phosphate <-> NADH + H+ + 6-Phospho-D-glucono-1,5-lactone (SABIO-RK)
KEGG Reaction: R10520
MetaNetX Reaction: MNXR153708
Rhea Reaction: 38215
MetaCyc Reaction: RXN-16652

Leuconostoc mesenteroides: glucose-6-phosphate dehydrogenase (EC 1.1.1.49), zwf (P11411). Source: Delineation of the Roles of Amino Acids Involved in the Catalytic Functions of Leuconostoc mesenteroides Glucose 6-Phosphate Dehydrogenase (PMID 11106479).
  - Glucose 6-phosphate + NAD+ => NADH + 6-Phospho-D-glucono-1,5-lactone + H+
  - Glucose 6-phosphate + NAD+ => NADH + H+ + 6-Phospho-D-glucono-1,5-lactone
  - Glucose 6-phosphate + NAD+ => H+ + 6-Phospho-D-glucono-1,5-lactone + NADH
  - NAD+ + Glucose 6-phosphate => NADH + H+ + 6-Phospho-D-glucono-1,5-lactone
  - Glucose 6-phosphate + NAD+ => H+ + NADH + 6-Phospho-D-glucono-1,5-lactone
  - NAD+ + Glucose 6-phosphate => 6-Phospho-D-glucono-1,5-lactone + H+ + NADH
  - NAD+ + Glucose 6-phosphate => H+ + NADH + 6-Phospho-D-glucono-1,5-lactone
  - Glucose 6-phosphate + NAD+ => 6-Phospho-D-glucono-1,5-lactone + H+ + NADH
  - Glucose 6-phosphate + NAD+ => NADH + H+ + 6-Phospho-D-glucono-1,5-lactone; rate law Noncompetitive inhibition; recombinant; pH 7.6, 25 °C; Ki(NADH) 0.00159 ± 0.000346 M, Ki(NADH) 0.000827 ± 0.000294 M, Km(NAD+) 0.000224 ± 2.7e-05 M
  - NAD+ + Glucose 6-phosphate => 6-Phospho-D-glucono-1,5-lactone + NADH + H+
Leuconostoc mesenteroides: glucose-6-phosphate dehydrogenase (EC 1.1.1.49), zwf (P11411). Source: Lysine-21 of Leuconostoc mesenteroides glucose 6-phosphate dehydrogenase participates in substrate binding through charge-charge interaction (PMID 1304341).
  - Glucose 6-phosphate + NAD+ => NADH + 6-Phospho-D-glucono-1,5-lactone + H+; rate law Random Bi Bi; recombinant; pH 7.6, 25 °C; kcat 1125 s^-1, Km(Glucose 6-phosphate) 6.92e-05 ± 9.24e-06 M, Km(NAD+) 0.000162 ± 1.81e-05 M, kcat/Km(Glucose 6-phosphate) 1.625e+07 M^-1 s^-1
  - NAD+ + Glucose 6-phosphate => H+ + NADH + 6-Phospho-D-glucono-1,5-lactone
  - Glucose 6-phosphate + NAD+ => 6-Phospho-D-glucono-1,5-lactone + NADH + H+
Pseudomonas aeruginosa: glucose-6-phosphate dehydrogenase [NAD(P)+] (EC 1.1.1.363), zwf (O68282). Source: Cloning and characterization of the Pseudomonas aeruginosa zwf gene encoding glucose-6-phosphate dehydrogenase, an enzyme important in resistance to methyl viologen (paraquat) (PMID 9537370).
  - Glucose 6-phosphate + NAD+ => NADH + 6-Phospho-D-glucono-1,5-lactone + H+; rate law Michaelis-Menten; recombinant; pH 7.8, 22 °C; concentration(Glucose 6-phosphate) 0.001 M, concentration(NAD+) 0 to 0.003 M, Km(NAD+) 0.000333 M, concentration(unknown compound) 4.2e-09 M, specific enz. activity 0.002933 mol s^-1 g^-1
Rattus norvegicus: glucose 1-dehydrogenase (EC 1.1.1.47), H6pd (D4A7D7). Source: Hexose-6-phosphate dehydrogenase of rat liver microsomes. Isolation by affinity chromatography and properties (PMID 6801033).
  - Glucose 6-phosphate + NAD+ => H+ + NADH + 6-Phospho-D-glucono-1,5-lactone; tissue liver; rate law Michaelis-Menten; pH 10, 22 °C; concentration(NAD+) 0 to 0.00017 M, Km(NAD+) 1.1e-06 M, Vmax 1.65e-05 katal g^-1, concentration(Glucose 6-phosphate) 0.001 M
  - Glucose 6-phosphate + NAD+ => NADH + 6-Phospho-D-glucono-1,5-lactone + H+; tissue liver; rate law Michaelis-Menten; pH 7.2, 22 °C; Km(NAD+) 7e-07 M, concentration(NAD+) 0 to 0.00017 M, concentration(Glucose 6-phosphate) 0.001 M, Vmax 7e-06 katal g^-1
Schistosoma mansoni: glucose-6-phosphate dehydrogenase (EC 1.1.1.49), A0A5K4F9P4. Source: Enzymatic differences between hycanthone-resistant and sensitive strains of Schistosoma mansoni (PMID 2957147).
  - Glucose 6-phosphate + NAD+ => 6-Phospho-D-glucono-1,5-lactone + H+ + NADH; inhibited by Hycanthone; rate law Noncompetitive inhibition; Km(Glucose 6-phosphate) 8e-07 M
  - H+ + 6-Phospho-D-glucono-1,5-lactone + NADH => NAD+ + Glucose 6-phosphate; inhibited by Hycanthone; rate law Noncompetitive inhibition; Km(NADH) 3.1e-06 M
  - H+ + NADH + 6-Phospho-D-glucono-1,5-lactone => Glucose 6-phosphate + NAD+; inhibited by Hycanthone; rate law Noncompetitive inhibition; Km(NADH) 5.9e-06 M
  - NAD+ + Glucose 6-phosphate => NADH + H+ + 6-Phospho-D-glucono-1,5-lactone; inhibited by Hycanthone; rate law Noncompetitive inhibition; Km(Glucose 6-phosphate) 4.3e-07 M
Thermotoga maritima: glucose-6-phosphate dehydrogenase (EC 1.1.1.49).
  - Glucose 6-phosphate + NAD+ => NADH + 6-Phospho-D-glucono-1,5-lactone + H+; rate law Michaelis-Menten; recombinant; pH 7.4, 80 °C; kcat/Km(NAD+) 9e+05 M^-1 s^-1, Vmax 0.0001 katal g^-1, concentration(Glucose 6-phosphate) 0.002 M, Km(NAD+) 0.012 M, kcat 1.1e+04 s^-1